Oxidative phosphorylation in Drosophila simulans (Fruit fly)

Class: Energy metabolism

Member: Cytochrome c oxidase subunit 1, gene mt:CoI, UniProt Q34388, EC 7.1.1.9
  4 Fe(II)-[cytochrome c] + O2 + 8 H(+)(in) => 4 Fe(III)-[cytochrome c] + 2 H2O + 4 H(+)(out) [RHEA:11436]
  Cofactors: heme, Cu cation
  Location: Mitochondrion inner membrane; Multi-pass membrane protein
  Evidence for the pathway: by similarity
